Regulated entity: PIPP
Type: small molecule
Organism: Homo sapiens
Identifier: CID:24755493

Curated causal relations that act on it:
1. PIK3C2A (Phosphatidylinositol 4-phosphate 3-kinase C2 domain-containing subunit alpha) up-regulates PIPP (small molecule) by chemical modification.
  Evidence (PMID 23119004; Homo sapiens; D3 position): Pi3ks phosphorylate the d3 position of membrane phosphatidylinositides to generate phosphatidylinositol 3,4,5-triphosphate (pip3);